MNXR175935: RXN-11139.c

Reaction: beta-D-glucose (MNXM1364060) + (20S)-ginsenoside Rg3 (MNXM725959) = (20S)-ginsenoside Rd (MNXM726320) + H2O (WATER)
Mass and charge balanced.
EC numbers: 2.3.1.-

The same reaction in each source database:
- ModelSEED rxn21429 (RXN-11139.c): H2O + ginsenoside Rd = beta-D-Glucose + 20(S)-ginsenoside Rg3
